Participants:
- (3R)-3-hydroxydodecanoyl-CoA [(R)-3-hydroxylauroyl-CoA(4−)]: CHEBI:74276; formula C33H54N7O18P3S, charge -4; SMILES CCCCCCCCC[C@@H](O)CC(=O)SCCNC(=O)CCNC(=O)[C@H](O)C(C)(C)COP(=O)([O-])OP(=O)([O-])OC[C@H]1O[C@@H](n2cnc3c(N)ncnc32)[C@H](O)[C@@H]1OP(=O)([O-])[O-]
- NAD(+) [NAD(1−)]: CHEBI:57540; formula C21H26N7O14P2, charge -1; SMILES NC(=O)c1ccc[n+]([C@@H]2O[C@H](COP(=O)([O-])OP(=O)([O-])OC[C@H]3O[C@@H](n4cnc5c(N)ncnc54)[C@H](O)[C@@H]3O)[C@@H](O)[C@H]2O)c1
- 3-oxododecanoyl-CoA [3-oxolauroyl-CoA(4−)]: CHEBI:62615; formula C33H52N7O18P3S, charge -4; SMILES CCCCCCCCCC(=O)CC(=O)SCCNC(=O)CCNC(=O)[C@H](O)C(C)(C)COP(=O)([O-])OP(=O)([O-])OC[C@H]1O[C@@H](n2cnc3c(N)ncnc32)[C@H](O)[C@@H]1OP(=O)([O-])[O-]
- NADH [NADH(2−)]: CHEBI:57945; formula C21H27N7O14P2, charge -2; SMILES NC(=O)C1=CN([C@@H]2O[C@H](COP(=O)([O-])OP(=O)([O-])OC[C@H]3O[C@@H](n4cnc5c(N)ncnc54)[C@H](O)[C@@H]3O)[C@@H](O)[C@H]2O)C=CC1
- H(+) [hydron]: CHEBI:15378; formula H, charge 1; SMILES [H+]
Reaction SMILES (left to right): CCCCCCCCC[C@@H](O)CC(=O)SCCNC(=O)CCNC(=O)[C@H](O)C(C)(C)COP(=O)([O-])OP(=O)([O-])OC[C@H]1O[C@@H](N2C=NC3=C2N=CN=C3N)[C@H](O)[C@@H]1OP(=O)([O-])[O-].NC(=O)C1=CC=C[N+]([C@@H]2O[C@H](COP(=O)([O-])OP(=O)([O-])OC[C@H]3O[C@@H](N4C=NC5=C4N=CN=C5N)[C@H](O)[C@@H]3O)[C@@H](O)[C@H]2O)=C1>>CCCCCCCCCC(=O)CC(=O)SCCNC(=O)CCNC(=O)[C@H](O)C(C)(C)COP(=O)([O-])OP(=O)([O-])OC[C@H]1O[C@@H](N2C=NC3=C2N=CN=C3N)[C@H](O)[C@@H]1OP(=O)([O-])[O-].NC(=O)C1=CN([C@@H]2O[C@H](COP(=O)([O-])OP(=O)([O-])OC[C@H]3O[C@@H](N4C=NC5=C4N=CN=C5N)[C@H](O)[C@@H]3O)[C@@H](O)[C@H]2O)C=CC1.[H+]
Status: approved, chemically balanced.

Enzymes curated in Swiss-Prot (3 proteins, 3 organisms):
- Homo sapiens (Human): HSD17B4, Peroxisomal multifunctional enzyme type 2 (P51659; physiological direction left-to-right; curator inference; PMID:10671535, PMID:9089413)
- Mus musculus (Mouse): Hsd17b4, Peroxisomal multifunctional enzyme type 2 (P51660; physiological direction left-to-right; by similarity)
- Rattus norvegicus (Rat): Hsd17b4, Peroxisomal multifunctional enzyme type 2 (P97852; physiological direction left-to-right; by similarity)

These participants make up RHEA:78671: (3R)-3-hydroxydodecanoyl-CoA + NAD(+) = 3-oxododecanoyl-CoA + NADH + H(+)
Gene Ontology function: GO:0106386 (3R)-3-hydroxyacyl-CoA dehydrogenase (NAD+) activity
Specific form of: a medium-chain (3R)-hydroxyacyl-CoA + NAD(+) = a medium-chain 3-oxoacyl-CoA + NADH + H(+) (RHEA:78875)
